Phosphatidylethanolamine biosynthesis in Ehrlichia sennetsu (strain ATCC VR-367 / Miyayama) (Neorickettsia sennetsu)

Class: Phospholipid metabolism

Sub-pathway: phosphatidylethanolamine from CDP-diacylglycerol
Step 2 of 2: Phosphatidylserine decarboxylase proenzyme, gene psd (NSE_0248), UniProt Q2GEF4, EC 4.1.1.65
  a 1,2-diacyl-sn-glycero-3-phospho-L-serine + H(+) = a 1,2-diacyl-sn-glycero-3-phosphoethanolamine + CO2 [RHEA:20828]
  Cofactors: pyruvate
  Location: Cell membrane; Peripheral membrane protein
  Evidence for the pathway: by sequence model
